Regulator: BUB1
Type: protein
Organism: Homo sapiens
Identifier: O43683
Protein name: Mitotic checkpoint serine/threonine-protein kinase BUB1

Targets:
- BUB1 up-regulates Mitotic_checkpoint (phenotype) (indirect). PMID 20888775
- BUB1 up-regulates PLK1 by binding; regulator modified by phosphorylation:Thr609. PMID 16760428
- BUB1 up-regulates the activity of BUB1 by phosphorylation at Ser969. PMID 26658523
- BUB1 stabilizes SGO1 by phosphorylation. PMID 19015261
- BUB1 up-regulates the activity of STAT3 by phosphorylation at Ser727. PMID 34852826
- BUB1 up-regulates the activity of TP53 by phosphorylation at Ser37. PMID 22852086
- BUB1 down-regulates the activity of CDC20 by phosphorylation at Ser72, Ser161, Ser153, Ser41, Thr157, Ser92. PMID 15525512
- BUB1 acts, with unknown effect, on H2AC11 by phosphorylation at Thr121. PMID 19965387
- BUB1 up-regulates the activity of BUB3 by relocalization. PMID 11402067
- BUB1 up-regulates the activity of CENPE by relocalization. PMID 11402067
- BUB1 up-regulates the activity of MAD1L1 by relocalization. PMID 11402067
- BUB1 up-regulates the activity of MAD2L1 by relocalization. PMID 11402067